4,6-CH3(COO-)C-D-Man-beta-(1->4)-GlcA-beta-(1->2)-6-O-acetyl-D-Man-alpha-(1->3)-D-Glc-beta-(1->4)-D-Glc-alpha-1-diphospho-ditrans,octacis-undecaprenol (cpd23577) in ModelSEED biochemistry

formula C90H140O36P2, charge -4, mass 1862.0; SMILES C/C=C(/C)CC/C=C(/C)CC/C=C(/C)CC/C=C(/C)CC/C=C(/C)CC/C=C(/C)CC/C=C(/C)CC/C=C(/C)CC/C=C(\C)CC/C=C(\C)CC/C=C(\C)COP(=O)([O-])OP(=O)([O-])O[C@H]1O[C@H](CO)[C@@H](O[C@@H]2O[C@H](CO)[C@@H](O)[C@H](O[C@H]3O[C@H](COC(C)=O)[C@@H](O)[C@H](O)[C@@H]3O[C@@H]3O[C@H](C(=O)[O-])[C@@H](O[C@@H]4O[C@@H]5COC(C)(C(=O)[O-])O[C@H]5[C@H](O)[C@@H]4O)[C@H](O)[C@H]3O)[C@H]2O)[C@H](O)[C@H]1O; InChIKey BHLBWEATDCEZKJ-TXKHAFJHSA-J

Synonyms: 4,6-CH3(COO-)C-beta-D-Man-(1->4)-beta-GlcA-(1->2)-6-O-acetyl-alpha-D-Man-(1->3)-beta-D-Glc-(1->4)-alpha-D-Glc-PP-Und; acetylated and pyruvoylated xanthan monomer

MetaCyc CPD-12783

Formed in:
- Phosphoenolpyruvate + D-Man-beta-(1,4)- GlcA-beta-(1,2)-6-O-acetyl-D-Man-alpha-(1,3)-D-Glc-beta-(1,4)-Glc-alpha-1-diphosphoundecaprenol => Phosphate + 4,6-CH3(COO-)C-D-Man-beta-(1->4)-GlcA-beta-(1->2)-6-O-acetyl-D-Man-alpha-(1->3)-D-Glc-beta-(1->4)-D-Glc-alpha-1-diphospho-ditrans,octacis-undecaprenol (rxn22152, EC 2.5.1.95)
Consumed in:
- 4,6-CH3(COO-)C-D-Man-beta-(1->4)-GlcA-beta-(1->2)-6-O-acetyl-D-Man-alpha-(1->3)-D-Glc-beta-(1->4)-D-Glc-alpha-1-diphospho-ditrans,octacis-undecaprenol <=> Bactoprenyl diphosphate + Xanthan (rxn22148)